Bioinformatics Analysis of a Prognostic miRNA Signature and Potential Key Genes in Pancreatic Cancer
Bioinformatics Analysis of a Prognostic miRNA Signature and Potential Key Genes in Pancreatic Cancer. Shuoling Chen, et al. Front Oncol. 2021;11:641289. PMC8174116, F5

The miRNA-gene pathway and annotation networks represent the relationships among miRNAs, common genes, key genes and gene enrichment results. MiRNAs, common genes, key genes and enrichment terms are represented by red, blue, green and orange circles, respectively.

Text mining of the figure suggests these Homo sapiens genes: UNC79, IGFBP5, NR5A2, ABHD17C, INPP4B, SCG3, TRHDE, FNDC1, SLC16A10, PROX1, CCDC141, CD109, PLAC8, IAPP, LIFR, PDCD4, NQO1, LRRN1, SDR16C5, ATRNL1, AGR2, ASPM, TMEM97, SLC1A2, SLC6A6, PAIP2B, ADAM28, PDK4, MCOLN3, TNS4, MTMR11, DPP10, IGF2BP3, SLC4A4, EDNRA, NPR3, SLC7A2, BACE1, FGD6, EPHA4, FOXQ1, SLC30A8, PTPRR, PRKAR2B, KIF23, MBOAT2, NR4A3, SCGN, GABRP, MMP9, SV2B, VCAN, NRCAM, ASAP2, OLR1, EPB41L4B, RTKN2, ITGB6, C2CD4B, AHNAK2, BTG2, TMC7, LMO7, ANLN, PAK3, NRP2, ESRRG, GLS2, ITGA2, COL5A2, DCDC2, KCNJ16, DGKH, LONRF2, REG3G, COL11A1, PGM2L1, MLPH, ST6GALNAC1, ESM1, COL6A3, ACADL, SCEL, ADHFE1, ANGPTL1, COL3A1, FLRT2, ETV1, DKK1, PKHD1, THBS2, PCDH7, F8, GJB2, FABP4, MMP14, COL12A1, MATN3, FREM1, MELK, ADAM9, COL1A1
